Reaction catalysed:
- 5-formimidoyltetrahydrofolate + 2 H(+) = (6R)-5,10-methenyltetrahydrofolate + NH4(+)
Rhea reactions: 5-formimidoyltetrahydrofolate + 2 H(+) = (6R)-5,10-methenyltetrahydrofolate + NH4(+) (RHEA:22736)
Pathways recorded on its proteins:
- Amino-acid degradation; L-histidine degradation into L-glutamate; L-glutamate from N-formimidoyl-L-glutamate (transferase route) (6)
- One-carbon metabolism; tetrahydrofolate interconversion (1)

Swiss-Prot proteins (6 in 6 organisms):
- Dictyostelium discoideum (Social amoeba): ftcd (Q54JL3)
- Gallus gallus (Chicken): FTCD (Q9YH58)
- Homo sapiens (Human): FTCD (O95954)
- Mus musculus (Mouse): Ftcd (Q91XD4)
- Rattus norvegicus (Rat): Ftcd (O88618)
- Sus scrofa (Pig): FTCD (P53603)

This is EC 4.3.1.4, formimidoyltetrahydrofolate cyclodeaminase.
Other names: formiminotetrahydrofolate cyclodeaminase
Class: Lyases (EC 4.-.-.-) > Carbon-nitrogen lyases (EC 4.3.-.-) > Ammonia-lyases (EC 4.3.1.-)
Comments:
- In eukaroytes, occurs as a bifunctional enzyme that also has EC 2.1.2.5 activity.
